DEGs relevant to the “plant hormone signal transduction” pathway under group “D vs
Transcriptome and physiological analyses for revealing genes involved in wheat response to endoplasmic reticulum stress. Xing Yu, et al. BMC Plant Biol. 2019;19:193. PMC6509841, Fig. 8

DEGs relevant to the “plant hormone signal transduction” pathway under group “D vs. C”. Red boxes refer to genes whose associated DEGs were un-regulated under DTT treatment, and green boxes refer to genes whose associated DEGs were down-regulated. Boxes with yellow color indicate genes that might have isoforms

Candidate Homo sapiens genes, from OCR of the figure and alias matching: KCNA6, ZNF346, TF, BIN2, BDKRB2, CDKN2A
